MicroRNA profiling of CD3+CD56+ cytokine-induced killer cells.
MicroRNA profiling of CD3+CD56+ cytokine-induced killer cells. Wenju Wang, et al. Sci Rep. 2015;5:9571. PMC5380330, F4

(A) Regulatory network of tumor cytotoxic genes and shared differentially expressed miRNAs; (B) Interaction network between tumor cytotoxicity promoting miRNAs and components of natural killer cells mediated cytotoxicity pathway; (C) Potential impact of tumor cytotoxicity promoting miRNAs in natural killer cells mediated cytotoxicity pathway. Components of signaling pathway which were regulated by miRNAs we identified were marked in red, and corresponding regulatory miRNAs were listed beside.

Candidate Homo sapiens genes, from OCR of the figure and alias matching: FASLG, TNFSF10, OSM, TNF, PRF1, GZMB, LAT, IK
